Localized Inhibition of Protein Phosphatase 1 by NUAK1 Promotes Spliceosome Activity and Reveals a MYC-Sensitive Feedback Control of Transcription.
Source: Biofactoid, through Pathway Commons. Organism: Homo sapiens.
Genes (3): NUAK1, PPP1CB, PPP1R10
These relations were computed from reaction records, so a cited paper may support only one of the underlying steps.

Network:
- Found in complexes with one another: NUAK1, PPP1CB, PPP1R10.